MNXR188738: Ribose 1-phosphokinase

Reaction: alpha-D-ribose 1-phosphate (MNXM1103205) + ATP (MNXM3) = H(+) (MNXM1) + ADP (MNXM40333) + alpha-D-ribose 1,5-bisphosphate (MNXM740983)
Mass and charge balanced.
Compounds:
- alpha-D-ribose 1-phosphate (MNXM1103205; chebi:57720), C5H9O8P, charge -2, SMILES O=P([O-])([O-])O[C@H]1O[C@H](CO)[C@@H](O)[C@H]1O
- ATP (MNXM3; chebi:30616), C10H12N5O13P3, charge -4, SMILES NC1=NC=NC2=C1N=CN2[C@@H]1O[C@H](COP(=O)([O-])OP(=O)([O-])OP(=O)([O-])[O-])[C@@H](O)[C@H]1O
- H(+) (MNXM1; mnx:PROTON), H, charge 1, SMILES [H+]
- ADP (MNXM40333; chebi:456216), C10H12N5O10P2, charge -3, SMILES NC1=NC=NC2=C1N=CN2[C@@H]1O[C@H](COP(=O)([O-])OP(=O)([O-])[O-])[C@@H](O)[C@H]1O
- alpha-D-ribose 1,5-bisphosphate (MNXM740983; chebi:68688), C5H8O11P2, charge -4, SMILES O=P([O-])([O-])OC[C@H]1O[C@H](OP(=O)([O-])[O-])[C@H](O)[C@@H]1O
EC numbers: 2.7.1.239 (alpha-D-ribose-1-phosphate 5-kinase (ATP))

The same reaction in each source database:
- BiGG R1PK (Ribose 1-phosphokinase): ADP C10H12N5O10P2 + H+ + D-Ribose 1,5-bisphosphate = ATP C10H12N5O13P3 + Alpha-D-Ribose 1-phosphate
- KEGG R13089 (alpha-D-ribose-1-phosphate 5-kinase (ATP)): alpha-D-Ribose 1-phosphate + ATP <=> D-Ribose 1,5-bisphosphate + ADP
- MetaCyc RXN0-1402: ATP + alpha-D-ribose-1-phosphate => ADP + alpha-D-ribose 1,5-bisphosphate + H+
- Rhea 29775: alpha-D-ribose 1-phosphate + ATP = alpha-D-ribose 1,5-bisphosphate + ADP + H(+)
- ModelSEED rxn09221 (RXN0-1402.c; ribose 1-phosphokinase): ATP + Ribose 1-phosphate = ADP + H+ + Ribose 1,5-bisphosphate
